The signaling pathway of IL-1Beta-induced MCP1 expression in HASMCs
Interleukin-1β promotes the expression of monocyte chemoattractant protein-1 in human aorta smooth muscle cells via multiple signaling pathways. Jun Hee Lim, et al. Exp Mol Med. 2009 Oct 31;41(10):757-764. PMC2772978, F6

Schematic representation of the signaling pathway of IL-1β-induced MCP1 expression in HASMCs. IL-1β activates PC-PLC to induce PKC activation and translocation of NF-κB to the nucleus. This activation cascade results in increased expression of MCP1. IL-1β additionally activates PLD and tyrosine kinase, which are involved in MCP1 expression independently of NF-κB translocation.

Candidate Homo sapiens genes, from OCR of the figure and alias matching: PRKCI, PRKCG, PRKCH, PRKCB, PRKCE, PRKCD, PRKCZ, PRKD3, PRKCA, PRKCQ, PLD1, NFKB1, PLD4, CCL2, PLD2, PLD3, PLD6, PLD5, IL1B
